beta-D-Gal-(1->3)-beta-D-GalNAc-(1->4)-alpha-D-Gal-(1->3)-alpha-D-GalNAc-PP-Und (cpd47362) in ModelSEED biochemistry

formula C83H136N2O27P2, charge -2, mass 1655.932; SMILES CC(=O)N[C@H]1[C@H](O[C@@H]2[C@H](O)[C@@H](O)[C@@H](O[C@H]3[C@@H](O)[C@@H](CO)O[C@H](OP(=O)([O-])OP(=O)([O-])OC/C=C(/C)CC/C=C(/C)CC/C=C(/C)CC/C=C(/C)CC/C=C(/C)CC/C=C(/C)CC/C=C(/C)CC/C=C(/C)CC/C=C(\C)CC/C=C(\C)CCC=C(C)C)[C@@H]3NC(C)=O)O[C@@H]2CO)O[C@H](CO)[C@H](O)[C@@H]1O[C@@H]1O[C@H](CO)[C@H](O)[C@H](O)[C@H]1O; InChIKey CEGGJIYGRHRZBK-AEZXLUHFSA-L

Synonyms: beta-D-galactosyl-(1->3)-N-acetyl-beta-D-galactosaminyl-(1->4)-alpha-D-galactosyl-(1->3)-N-acetyl-alpha-D-galactosaminyl-diphospho-ditrans,octacis-undecaprenol

MetaCyc CPD-24111

Formed in:
- UDP-D-galactopyranose + beta-D-GalNAc-(1->4)-alpha-D-Gal-(1->3)-alpha-D-GalNAc-PP-Und <=> UDP + H+ + beta-D-Gal-(1->3)-beta-D-GalNAc-(1->4)-alpha-D-Gal-(1->3)-alpha-D-GalNAc-PP-Und (rxn60470)
Consumed in:
- GDP-beta-L-fucose + beta-D-Gal-(1->3)-beta-D-GalNAc-(1->4)-alpha-D-Gal-(1->3)-alpha-D-GalNAc-PP-Und <=> GDP + H+ + alpha-L-Fuc-(1->2)-beta-D-Gal-(1->3)-beta-D-GalNAc-(1->4)-alpha-D-Gal-(1->3)-alpha-D-GalNAc-PP-Und (rxn57942)